The H+ or Na+-translocating NADH Dehydrogenase (NDH) Family (TC 3.D.1) (part 1 of 2)

Transporter Classification Database family. Class 3: Primary Active Transporters; subclass 3.D: Oxidoreduction-driven transporters. Superfamily: Iron-Sulfur Protein (ISP) Superfamily. 18 transport systems.

3.D.1.1.1  NADH dehydrogenase I, NuoA-N. NuoL probably comprises part of the proton pathway (Nakamaru-Ogiso et al. 2010). NuoL (ND5), NuoM (ND4) and NuoN (ND2) are all homologous to proton:sodium antiporters and may all play reoles in pumping protons using a similar mechanism (Sato et al. 2013).
  Example: NDH of E. coli NuoA-N [Bacteria]
  Substrates: hydron
  Proteins: nuoA (P0AFC3) - NADH-quinone oxidoreductase subunit A - Escherichia coli (strain K12) - 3 TMS - Cell inner membrane / Multi-pass membrane protein; nuoB (P0AFC7) - NADH-quinone oxidoreductase subunit B - Escherichia coli (strain K12) - Cell inner membrane / Peripheral membrane protein / Cytoplasmic side; nuoE (P0AFD1) - NADH-quinone oxidoreductase subunit E - Escherichia coli (strain K12) - 1 TMS - Cell inner membrane / Peripheral membrane protein / Cytoplasmic side; nuoH (P0AFD4) - NADH-quinone oxidoreductase subunit H - Escherichia coli (strain K12) - 8 TMS - Cell inner membrane / Multi-pass membrane protein; nuoI (P0AFD6) - NADH-quinone oxidoreductase subunit I - Escherichia coli (strain K12) - Cell inner membrane / Peripheral membrane protein; nuoJ (P0AFE0) - NADH-quinone oxidoreductase subunit J - Escherichia coli (strain K12) - 5 TMS - Cell inner membrane / Multi-pass membrane protein; nuoK (P0AFE4) - NADH-quinone oxidoreductase subunit K - Escherichia coli (strain K12) - 3 TMS - Cell inner membrane / Multi-pass membrane protein; nuoM (P0AFE8) - NADH-quinone oxidoreductase subunit M - Escherichia coli (strain K12) - 14 TMS - Cell inner membrane / Multi-pass membrane protein; nuoN (P0AFF0) - NADH-quinone oxidoreductase subunit N - Escherichia coli (strain K12) - 14 TMS - Cell inner membrane / Multi-pass membrane protein; nuoF (P31979) - NADH-quinone oxidoreductase subunit F - Escherichia coli (strain K12) - Cell inner membrane / Peripheral membrane protein / Cytoplasmic side; nuoC (P33599) - NADH-quinone oxidoreductase subunit C/D - Escherichia coli (strain K12) - Cytoplasm / Peripheral membrane protein; nuoG (P33602) - NADH-quinone oxidoreductase subunit G - Escherichia coli (strain K12) - Cytoplasm / Peripheral membrane protein; nuoL (P33607) - NADH-quinone oxidoreductase subunit L - Escherichia coli (strain K12) - 18 TMS - Cell inner membrane / Multi-pass membrane protein
  Structures: 3rko
  PMIDs: 7690854, 9205837, 9278503, 16738553, 11997136, 8157582, 7607227, 16079137, 15919996, 9298646, 8366049, 15996109, 12718520
  Pfam: PF00329, PF00346, PF00507, PF01058, PF01257, PF01512, PF10589, PF10531, PF00111, PF04879, PF00384, PF01568, PF10588, PF00146, PF00037, PF00499, PF00420, PF00361, PF00662

3.D.1.2.1  NADH dehydrogenase I
  Example: NDH of Paracoccus denitrificans Nqo1-14 [Bacteria]
  Substrates: hydron
  Proteins: nqo1 (P29913) - NADH-quinone oxidoreductase chain 1 - Paracoccus denitrificans; nqo2 (P29914) - NADH-quinone oxidoreductase chain 2 - Paracoccus denitrificans - 1 TMS - Cell inner membrane / Peripheral membrane protein; nqo3 (P29915) - NADH-quinone oxidoreductase chain 3 - Paracoccus denitrificans - 1 TMS - Cell inner membrane / Peripheral membrane protein; nqo4 (P29916) - NADH-quinone oxidoreductase subunit 4 - Paracoccus denitrificans - Cell inner membrane / Peripheral membrane protein; nqo5 (P29917) - NADH-quinone oxidoreductase chain 5 - Paracoccus denitrificans - 1 TMS - Cell inner membrane / Peripheral membrane protein; nqo6 (P29918) - NADH-quinone oxidoreductase subunit 6 - Paracoccus denitrificans - Cell inner membrane / Peripheral membrane protein / Cytoplasmic side; nqo7 (P29919) - NADH-quinone oxidoreductase subunit 7 - Paracoccus denitrificans - 3 TMS - Cell inner membrane / Multi-pass membrane protein; nqo8 (P29920) - NADH-quinone oxidoreductase subunit 8 - Paracoccus denitrificans - 8 TMS - Cell inner membrane / Multi-pass membrane protein; nqo9 (P29921) - NADH-quinone oxidoreductase subunit 9 - Paracoccus denitrificans - 1 TMS - Cell inner membrane / Peripheral membrane protein; nqo10 (P29922) - NADH-quinone oxidoreductase chain 10 - Paracoccus denitrificans - 5 TMS - Cell inner membrane / Multi-pass membrane protein; nqo11 (P29923) - NADH-quinone oxidoreductase subunit 11 - Paracoccus denitrificans - 3 TMS - Cell inner membrane / Multi-pass membrane protein; nqo12 (P29924) - NADH-quinone oxidoreductase chain 12 - Paracoccus denitrificans - 16 TMS - Cell inner membrane / Multi-pass membrane protein; nqo13 (P29925) - NADH-quinone oxidoreductase chain 13 - Paracoccus denitrificans - 14 TMS - Cell inner membrane / Multi-pass membrane protein; nqo14 (P29926) - NADH-quinone oxidoreductase subunit 14 - Paracoccus denitrificans - 15 TMS - Cell inner membrane / Multi-pass membrane protein
  PMIDs: 1905152, 1909571, 1605643, 8422400, 11914084, 7957917, 7629145, 12600982, 1637825
  Pfam: PF01512, PF10589, PF10531, PF00146, PF00037, PF00499, PF00420, PF00361, PF00662, PF01257, PF09326, PF00111, PF00384, PF10588, PF00346, PF00329, PF01058, PF00507, PF01059

3.D.1.3.1  NADH Dehydrogenase, NDH (Baradaran et al. 2013). The x-ray structures of various complexes have been solved, and a coupling mechanism involving long range conformational changes has been proposed (Sazanov et al. 2013). The complex includes 16 subunits with nine iron-sulfur clusters, reduced by electrons from NADH. Employing the latest crystal structure of T. thermophilus complex I, Gupta et al. 2020 used microsecond-scale molecular dynamics simulations to study the chemo-mechanical coupling between redox changes of the iron-sulfur clusters and conformational transitions across complex I. The simulations revealed the molecular design principles linking redox reactions to quinone turnover and proton translocation in complex I. Using a zebrafish model of TB infection, Roca et al. 2022 found that tumor necrosis factor (TNF) induces reverse electron transport (RET) in mitochondrial complex I. This in turn drives the production of mitochondrial reactive oxygen species (mROS), causing macrophage necrosis. The complex I inhibitor metformin could be repurposed to inhibit TNF-induced mROS and necrosis in infected zebrafish and human macrophages, suggesting that this common antidiabetes drug may also be a useful adjunct therapy for TB (Roca et al. 2022).
  Example: NDH of Thermus thermophilus HB-8 Nqo1-15 [Bacteria]
  Substrates: hydron
  Proteins: nqo7 (Q56217) - NADH-quinone oxidoreductase subunit 7 - Thermus thermophilus (strain ATCC 27634 / DSM 579 / HB8) - 3 TMS - Cell inner membrane / Multi-pass membrane protein; nqo6 (Q56218) - NADH-quinone oxidoreductase subunit 6 - Thermus thermophilus (strain ATCC 27634 / DSM 579 / HB8) - Cell membrane / Peripheral membrane protein / Cytoplasmic side; nqo5 (Q56219) - NADH-quinone oxidoreductase subunit 5 - Thermus thermophilus (strain ATCC 27634 / DSM 579 / HB8) - Cell membrane / Peripheral membrane protein / Cytoplasmic side; nqo4 (Q56220) - NADH-quinone oxidoreductase subunit 4 - Thermus thermophilus (strain ATCC 27634 / DSM 579 / HB8) - 1 TMS - Cell membrane / Peripheral membrane protein / Cytoplasmic side; nqo2 (Q56221) - NADH-quinone oxidoreductase subunit 2 - Thermus thermophilus (strain ATCC 27634 / DSM 579 / HB8) - Cell membrane / Peripheral membrane protein / Cytoplasmic side; nqo1 (Q56222) - NADH-quinone oxidoreductase subunit 1 - Thermus thermophilus (strain ATCC 27634 / DSM 579 / HB8) - Cell membrane / Peripheral membrane protein / Cytoplasmic side; nqo3 (Q56223) - NADH-quinone oxidoreductase subunit 3 - Thermus thermophilus (strain ATCC 27634 / DSM 579 / HB8); nqo9 (Q56224) - NADH-quinone oxidoreductase subunit 9 - Thermus thermophilus (strain ATCC 27634 / DSM 579 / HB8) - Cell membrane / Peripheral membrane protein / Cytoplasmic side; nqo10 (Q56225) - NADH-quinone oxidoreductase subunit 10 - Thermus thermophilus (strain ATCC 27634 / DSM 579 / HB8) - 5 TMS - Cell inner membrane / Multi-pass membrane protein; nqo11 (Q56226) - NADH-quinone oxidoreductase subunit 11 - Thermus thermophilus (strain ATCC 27634 / DSM 579 / HB8) - 2 TMS - Cell inner membrane / Multi-pass membrane protein; nqo12 (Q56227) - NADH-quinone oxidoreductase subunit 12 - Thermus thermophilus (strain ATCC 27634 / DSM 579 / HB8) - 17 TMS - Cell inner membrane / Multi-pass membrane protein; nqo13 (Q56228) - NADH-quinone oxidoreductase subunit 13 - Thermus thermophilus (strain ATCC 27634 / DSM 579 / HB8) - 13 TMS - Cell inner membrane / Multi-pass membrane protein; nqo14 (Q56229) - NADH-quinone oxidoreductase subunit 14 - Thermus thermophilus (strain ATCC 27634 / DSM 579 / HB8) - 14 TMS - Cell inner membrane / Multi-pass membrane protein; nqo8 (Q60019) - NADH-quinone oxidoreductase subunit 8 - Thermus thermophilus (strain ATCC 27634 / DSM 579 / HB8) - 9 TMS - Cell inner membrane / Multi-pass membrane protein; nqo15 (Q5SKZ7) - NADH-quinone oxidoreductase subunit 15 - Thermus thermophilus (strain ATCC 27634 / DSM 579 / HB8) - Cell membrane / Peripheral membrane protein / Cytoplasmic side
  Structures: 2FUG, 3I9V, 3IAM, 3IAS, 4HE8, 4HEA, 2YBB, 3M9S, 6I0D, 6I1P, 6Q8O, 6Q8W, 6Q8X, 6Y11, 6ZIY, 6ZJL, 6ZJN, 6ZJY, 5B3P, 5B3Q
  PMIDs: 9020134, 16584177, 16469879, 11704668
  Pfam: PF01512, PF10589, PF10531, PF01257, PF00111, PF04879, PF00384, PF01568, PF10588, PF00346, PF00329, PF01058, PF00507, PF00146, PF00037, PF00499, PF00420, PF00361, PF00662

3.D.1.4.1  Proton-translocating hydrogenase, H2ase
  Example: H2ase of Pyrococcus furiosus MbhA-N (PF1423-PF1436) [Archaea]
  Substrates: hydron
  Proteins: Q8U0Z4 - MbhN - Pyrococcus furiosus - Cell membrane / Multi-pass membrane protein; Q8U0Z5 - MbhM - Pyrococcus furiosus - 8 TMS; mbhL (Q8U0Z6) - Membrane-bound hydrogenase subunit alpha - Pyrococcus furiosus (strain ATCC 43587 / DSM 3638 / JCM 8422 / Vc1) - 1 TMS - Cell membrane / Multi-pass membrane protein; mbhK (Q8U0Z7) - Membrane-bound hydrogenase subunit beta - Pyrococcus furiosus (strain ATCC 43587 / DSM 3638 / JCM 8422 / Vc1) - Cell membrane / Multi-pass membrane protein; mbhJ (Q8U0Z8) - Probable membrane-bound hydrogenase subunit mbhJ - Pyrococcus furiosus (strain ATCC 43587 / DSM 3638 / JCM 8422 / Vc1) - 1 TMS - Cell membrane / Multi-pass membrane protein; Q8U0Z9 - MbhI - Pyrococcus furiosus - 2 TMS - Cell membrane / Multi-pass membrane protein; Q8U100 - MbhH - Pyrococcus furiosus - 15 TMS; Q8U101 - MbhG - Pyrococcus furiosus - 3 TMS - Cell membrane / Multi-pass membrane protein; Q8U102 - MbhF - Pyrococcus furiosus - 4 TMS - Cell membrane / Multi-pass membrane protein; Q8U103 - MbhE - Pyrococcus furiosus - 2 TMS - Cell membrane / Multi-pass membrane protein; Q8U104 - MbhD - Pyrococcus furiosus - 3 TMS - Cell membrane / Multi-pass membrane protein; Q8U105 - MbhC - Pyrococcus furiosus - 3 TMS - Cell membrane / Multi-pass membrane protein; Q8U106 - MbhB - Pyrococcus furiosus - 3 TMS - Cell membrane / Multi-pass membrane protein; Q8U107 - MbhA - Pyrococcus furiosus - 3 TMS - Cell membrane / Multi-pass membrane protein
  Structures: 6CFW
  Pfam: PF01899, PF04066, PF03334, PF04039, PF00420, PF00361, PF00662, PF01058, PF00329, PF00346, PF00374, PF00146, PF00037

3.D.1.4.2  [Ni2+-4Fe-4S] H+ translocating, quinone-independent ferredoxin:H+ oxidoreductase, EchA-F (Hedderich and Forzi, 2005; Künkel et al., 1998; Welte and Deppenmeier 2013) The Ech hydrogenases of M. mazei and M. barkeri have been characterized and were shown to pump protons (Welte et al., 2010). The EchC and EcnF subunits include [Fe4S4] centers, and that in the EchC subunit exhibits a pH dependency to suggest that it plays a role in proton pumping (Forzi et al. 2005). EchE has the NiFe center that converts 2H+ to H2. The transmembrane subuits are EchA and EchB (Welte and Deppenmeier 2013).
  Example: EchABCDEF of Methanosarcina barkeri EchA (639 aas; 16-18 TMSs; CAA76117) EchB (285 aas; 7 TMSs; CAA76118) EchC (156 aas; 0 TMSs; CAA76119) EchD (113 aas; 0 or 1 TMSs; CAA76120) EchE (358 aas; 4 TMSs; CAA76121) EchF (122 aas; 0 TMSs; CAA76122) [Archaea]
  Substrates: hydron
  Proteins: O59652 - EchA - Methanosarcina barkeri - 19 TMS; O59653 - EchB - Methanosarcina barkeri - 8 TMS; O59654 - EchC - Methanosarcina barkeri - Membrane / Multi-pass membrane protein; O59655 - EchD - Methanosarcina barkeri - Membrane / Multi-pass membrane protein; O59656 - EchE - Methanosarcina barkeri - Membrane / Multi-pass membrane protein; O59657 - EchF - Methanosarcina barkeri - Membrane / Multi-pass membrane protein
  PMIDs: 9546662
  Pfam: PF00361, PF00662, PF00146, PF01058, PF00329, PF00346, PF00374, PF00037

3.D.1.4.3  Carbon monoxide-induced, H+ translocating, quinone-independent, polyferredoxin (CooF):H+ oxidoreductase, H2ase (Fox et al., 1996a,b; Hedderich and Forzi, 2005) [oxidation of CO to CO2 by CO dehydrogenase results in transfer of electrons to polyferredoxin which reduces H2ase] (Soboh et al., 2002, 2004).
  Example: CooMKLXUH of Rhodospirillum rubrum CooM (1265 aas; 32 TMSs; AAC45116) CooK (323 aas; 7 TMSs; AAC45117) CooL (142 aas; 4 TMSs; AAC45118) CooX (166 aas; 4 TMSs; AAC45119) CooU (172 aas; 0-4 TMSs; AAC45120) CooH (361 aas; 2-4 TMSs; AAC45121) [Bacteria]
  Substrates: hydron
  Proteins: cooH (P31895) - Carbon monoxide-induced hydrogenase - Rhodospirillum rubrum - Membrane / Multi-pass membrane protein; P72316 - CooM - Rhodospirillum rubrum - 35 TMS - Membrane / Multi-pass membrane protein; P72317 - CooL - Rhodospirillum rubrum - Membrane / Multi-pass membrane protein; P72318 - CooX - Rhodospirillum rubrum; P72319 - CooU - Rhodospirillum rubrum - 1 TMS; P77937 - CooK - Rhodospirillum rubrum - 8 TMS - Membrane / Multi-pass membrane protein
  PMIDs: 8892819, 8626276, 1644755
  Pfam: PF00361, PF00662, PF00146, PF01058, PF00037, PF00329, PF00346, PF00374

3.D.1.4.4  Energy conserving probable carbon monoxide-inducible hydrogenase, CooMKLXUH (Martins et al. 2016).
  Example: CooMKLXUH of Desulfovibrio vulgaris
  Substrates: hydron
  Proteins: Q729R3 - Hydrogenase, CooM subunit, putative - Desulfovibrio vulgaris (strain Hildenborough / ATCC 29579 / DSM 644 / NCIMB 8303) - 35 TMS; Q729R2 - Hydrogenase, CooK subunit, selenocysteine-containing, putative - Desulfovibrio vulgaris (strain Hildenborough / ATCC 29579 / DSM 644 / NCIMB 8303) - 8 TMS; Q729R1 - Hydrogenase, CooL subunit, putative - Desulfovibrio vulgaris (strain Hildenborough / ATCC 29579 / DSM 644 / NCIMB 8303); Q729R0 - Hydrogenase, CooX subunit, putative - Desulfovibrio vulgaris (strain Hildenborough / ATCC 29579 / DSM 644 / NCIMB 8303) - 1 TMS; Q729Q9 - Hydrogenase, CooU subunit, putative - Desulfovibrio vulgaris (strain Hildenborough / ATCC 29579 / DSM 644 / NCIMB 8303); Q729Q8 - Carbon monoxide-induced hydrogenase CooH, putative - Desulfovibrio vulgaris (strain Hildenborough / ATCC 29579 / DSM 644 / NCIMB 8303)

3.D.1.5.1  Proton-translocating NADH dehydrogenase I. NDUFS4 is an accessory subunit of the mitochondrial membrane respiratory chain NADH dehydrogenase (Complex I), that is believed not to be involved in catalysis. However, a knockout of NDUFS4 in human iPSCs provides a model for mitochondrial complex I deficiencyin humans (Goolab et al. 2025).
  Example: NDH of Geobacter sulfurreducens NuoA (142 aas) NP_954485 NuoB (170 aas) NP_951399 NuoC (162 aas) NP_951400 NuoD (390 aas) NP_951401 NuoE (173 aas) NP_951402 NuoF (591 aas) NP_951403 NuoG (677 aas) NP_954479 NuoH (329 aas) NP_954476 NuoI (176 aas) NP_954474 NuoJ (163 aas) NP_954473 NuoK (102 aas) NP_954472 NuoL (624 aas) NP_954471 NuoM (496 aas) NP_954470 NuoN (466 aas) NP_954469 [Bacteria]
  Substrates: hydron
  Proteins: nuoA2 (Q746S3) - NADH-quinone oxidoreductase subunit A 2 - Geobacter sulfurreducens (strain ATCC 51573 / DSM 12127 / PCA) - 3 TMS - Cell inner membrane / Multi-pass membrane protein; Q746S9 - NuoG aka GSU3439 - Geobacter sulfurreducens - 1 TMS - Cell inner membrane / Peripheral membrane protein / Cytoplasmic side; nuoH2 (Q746T2) - NADH-quinone oxidoreductase subunit H 2 - Geobacter sulfurreducens (strain ATCC 51573 / DSM 12127 / PCA) - 8 TMS - Cell inner membrane / Multi-pass membrane protein; nuoI2 (Q746T4) - NADH-quinone oxidoreductase subunit I 2 - Geobacter sulfurreducens (strain ATCC 51573 / DSM 12127 / PCA) - Cell inner membrane / Peripheral membrane protein; Q746T5 - NuoJ aka GSU3433 - Geobacter sulfurreducens - 5 TMS - Cell inner membrane / Peripheral membrane protein; Q746T7 - NuoL aka GSU3431 - Geobacter sulfurreducens - 17 TMS - Membrane / Multi-pass membrane protein; Q746T8 - NuoM aka GSU3430 - Geobacter sulfurreducens - 13 TMS - Membrane / Multi-pass membrane protein; Q746T9 - NuoN aka GSU3429 - Geobacter sulfurreducens - 13 TMS - Membrane / Multi-pass membrane protein; Q74GA3 - NuoF aka GSU0343 - Geobacter sulfurreducens - Cell inner membrane / Peripheral membrane protein / Cytoplasmic side; Q74GA4 - NuoE aka GSU0342 - Geobacter sulfurreducens - Cell inner membrane / Peripheral membrane protein / Cytoplasmic side; nuoD (Q74GA5) - NADH-quinone oxidoreductase subunit D - Geobacter sulfurreducens (strain ATCC 51573 / DSM 12127 / PCA) - 2 TMS - Cell inner membrane / Peripheral membrane protein / Cytoplasmic side; nuoC (Q74GA6) - NADH-quinone oxidoreductase subunit C - Geobacter sulfurreducens (strain ATCC 51573 / DSM 12127 / PCA) - Cell inner membrane / Peripheral membrane protein / Cytoplasmic side; nuoB (Q74GA7) - NADH-quinone oxidoreductase subunit B - Geobacter sulfurreducens (strain ATCC 51573 / DSM 12127 / PCA) - Cell inner membrane / Peripheral membrane protein / Cytoplasmic side; nuoK2 (Q746T6) - NADH-quinone oxidoreductase subunit K 2 - Geobacter sulfurreducens (strain ATCC 51573 / DSM 12127 / PCA) - 3 TMS - Cell inner membrane / Multi-pass membrane protein
  PMIDs: 14671304
  Pfam: PF00507, PF01058, PF00329, PF00346, PF01257, PF01512, PF00037, PF10589, PF10531, PF00111, PF04879, PF00384, PF10588, PF00146, PF00499, PF00361, PF00662

3.D.1.6.1  The vertebrate H+-translocating NADH dehydrogenase (NDH) complex (45 subunits) (Cardol et al., 2004). The 3-d structure of the 44 subunit complex (14 core subunits present in bacteria, plus 30 additional subunits) with a molecular weight of 1 MDa, has been solved at 5 Å resolution by single particle electron cryo-microscopy (Vinothkumar et al. 2014).The core subunits contain eight iron-sulphur clusters and 60 transmembrane helices. The structures of many of the supernumerary subunits were determined or modeled. The structure provided insight into the roles of the supernumerary subunits in regulation, assembly and homeostasis. One such subunit, GRIM-19 or NDUFA13, (Q9P0J0 of the human homologue) is essential for membrane potential formation and NADH assembly (Lu and Cao 2008). Stroud et al. 2016 showed that 25 of the 31 accessory subunits in the 45 subunit human NADH dehydrogenase complex are required for assembly of a functional complex, and 1 subunit is essential for cell viability. Quantitative proteomic analysis revealed that loss of each subunit affects the stability of other subunits residing in the same structural module (Stroud et al. 2016). Leber's hereditary optic neuropathy (LHON) in humans is associated with combinations of individually non-pathogenic missense mitochondrial DNA (mtDNA) variants, affecting the MT-ND4, MT-ND4L and MT-ND6 subunit genes of Complex I (Caporali et al. 2018). It has been proposed that the quinone reaction cavity is indeed from the matrix-side region covered by the ND3 TMH1-2 loop (Masuya et al. 2021). Resting mitochondrial complex I from Drosophila melanogaster adopts a helix-locked state (Padavannil et al. 2023). Mutations in the ND5 gene are associated with Leber Hereditary Optic Neuropathy (Pandya et al. 2024). A knockout of NDUFS4 in human iPSCs provides a model for mitochondrial complex I deficiency (Goolab et al. 2025).
  Example: NDH of Bos taurus (45 subunits) PSST (20) (NuoB) (P42026) TYKY (23) (NuoI) (P42028) 24 (NuoE) (P04394) 30 (NuoC) (P23709) 49 (NuoD) (P17694) 51 (NuoF) (P25708) 75 (NuoG) (P15690) ND1 (36) (NuoH) (P03887) ND2 (39) (NuoN) (P03892) ND3 (13) (NuoA) (P03898) ND4 (52) (NuoM) (P03910) ND4L (11) (NuoK) (P03902) ND5 (67) (NuoL) (P03920) ND6 (19) (NuoJ) (P03924) MWFE (7.5) (Q02377) SDAP (8) (P52505) B8 (Q02370) B12 (Q02365) B13 (P23935) 13a (P23934) B14 (Q02366) ESSS (14.5) (Q8HXG5) PFFD (15) (Q02379) B16.6 (Q95KV7) B17.2 (O97725) B18 (Q02368) AQDQ (18) (Q02375) PGIV (19) (P42029) B22 (Q02369) PDSW (22) (Q9DCS9) 39 (P34943) B14.7 (Q8HXG6) B15 (P48305) ASHI (19) (Q02372) KFYI (6)6 (Q02376) MNLL (7) (Q02378) AGGG (8) (Q02374) B95,6 (Q02371) MLRQ (9) (Q01321) 106 (P25712) B14.5a (Q05752) B14.5b (Q02827) SGDH (16) (Q02380) B17 (Q02367) 42 (P34942) [Animals]
  Substrates: hydron
  Proteins: NDUFA12 (O97725) - NADH dehydrogenase [ubiquinone] 1 alpha subcomplex subunit 12 - Bos taurus (Bovine) - Mitochondrion inner membrane / Peripheral membrane protein / Matrix side; MT-ND1 (P03887) - NADH-ubiquinone oxidoreductase chain 1 - Bos taurus (Bovine) - 8 TMS - Mitochondrion inner membrane / Multi-pass membrane protein; MT-ND2 (P03892) - NADH-ubiquinone oxidoreductase chain 2 - Bos taurus (Bovine) - 10 TMS - Mitochondrion inner membrane / Multi-pass membrane protein; MT-ND3 (P03898) - NADH-ubiquinone oxidoreductase chain 3 - Bos taurus (Bovine) - 3 TMS - Mitochondrion membrane / Multi-pass membrane protein; MT-ND4L (P03902) - NADH-ubiquinone oxidoreductase chain 4L - Bos taurus (Bovine) - 2 TMS - Mitochondrion membrane / Multi-pass membrane protein; MT-ND4 (P03910) - NADH-ubiquinone oxidoreductase chain 4 - Bos taurus (Bovine) - 13 TMS - Mitochondrion membrane / Multi-pass membrane protein; MT-ND5 (P03920) - NADH-ubiquinone oxidoreductase chain 5 - Bos taurus (Bovine) - 18 TMS - Mitochondrion inner membrane / Multi-pass membrane protein; MT-ND6 (P03924) - NADH-ubiquinone oxidoreductase chain 6 - Bos taurus (Bovine) - 5 TMS - Mitochondrion membrane / Multi-pass membrane protein; NDUFV2 (P04394) - NADH dehydrogenase [ubiquinone] flavoprotein 2, mitochondrial - Bos taurus (Bovine) - Mitochondrion inner membrane; NDUFS1 (P15690) - NADH-ubiquinone oxidoreductase 75 kDa subunit, mitochondrial - Bos taurus (Bovine) - Mitochondrion inner membrane; NDUFS2 (P17694) - NADH dehydrogenase [ubiquinone] iron-sulfur protein 2, mitochondrial - Bos taurus (Bovine) - Mitochondrion inner membrane / Peripheral membrane protein / Matrix side; NDUFS3 (P23709) - NADH dehydrogenase [ubiquinone] iron-sulfur protein 3, mitochondrial - Bos taurus (Bovine) - Mitochondrion inner membrane; NDUFS6 (P23934) - NADH dehydrogenase [ubiquinone] iron-sulfur protein 6, mitochondrial - Bos taurus (Bovine) - Mitochondrion inner membrane / Peripheral membrane protein / Matrix side; NDUFA5 (P23935) - NADH dehydrogenase [ubiquinone] 1 alpha subcomplex subunit 5 - Bos taurus (Bovine) - Mitochondrion inner membrane / Peripheral membrane protein / Matrix side; NDUFV1 (P25708) - NADH dehydrogenase [ubiquinone] flavoprotein 1, mitochondrial - Bos taurus (Bovine) - Mitochondrion inner membrane / Peripheral membrane protein / Matrix side; NDUFV3 (P25712) - NADH dehydrogenase [ubiquinone] flavoprotein 3, mitochondrial - Bos taurus (Bovine) - Mitochondrion inner membrane / Peripheral membrane protein / Matrix side; NDUFA10 (P34942) - NADH dehydrogenase [ubiquinone] 1 alpha subcomplex subunit 10, mitochondrial - Bos taurus (Bovine) - Mitochondrion matrix; NDUFA9 (P34943) - NADH dehydrogenase [ubiquinone] 1 alpha subcomplex subunit 9, mitochondrial - Bos taurus (Bovine) - 3 TMS - Mitochondrion matrix; NDUFS7 (P42026) - NADH dehydrogenase [ubiquinone] iron-sulfur protein 7, mitochondrial - Bos taurus (Bovine) - 2 TMS - Mitochondrion; NDUFS8 (P42028) - NADH dehydrogenase [ubiquinone] iron-sulfur protein 8, mitochondrial - Bos taurus (Bovine) - Mitochondrion; NDUFA8 (P42029) - NADH dehydrogenase [ubiquinone] 1 alpha subcomplex subunit 8 - Bos taurus (Bovine) - Mitochondrion; NDUFB4 (P48305) - NADH dehydrogenase [ubiquinone] 1 beta subcomplex subunit 4 - Bos taurus (Bovine) - 1 TMS - Mitochondrion inner membrane / Single-pass membrane protein / Matrix side; NDUFAB1 (P52505) - Acyl carrier protein, mitochondrial - Bos taurus (Bovine) - Mitochondrion; COXFA4 (Q01321) - Cytochrome c oxidase subunit FA4 - Bos taurus (Bovine) - 1 TMS - Mitochondrion inner membrane / Peripheral membrane protein / Matrix side; NDUFB3 (Q02365) - NADH dehydrogenase [ubiquinone] 1 beta subcomplex subunit 3 - Bos taurus (Bovine) - 1 TMS - Mitochondrion inner membrane / Single-pass membrane protein / Matrix side; NDUFA6 (Q02366) - NADH dehydrogenase [ubiquinone] 1 alpha subcomplex subunit 6 - Bos taurus (Bovine) - Mitochondrion inner membrane / Peripheral membrane protein / Matrix side; NDUFB6 (Q02367) - NADH dehydrogenase [ubiquinone] 1 beta subcomplex subunit 6 - Bos taurus (Bovine) - 1 TMS - Mitochondrion inner membrane / Single-pass membrane protein / Matrix side; NDUFB7 (Q02368) - NADH dehydrogenase [ubiquinone] 1 beta subcomplex subunit 7 - Bos taurus (Bovine) - Mitochondrion inner membrane / Peripheral membrane protein / Matrix side; NDUFB9 (Q02369) - NADH dehydrogenase [ubiquinone] 1 beta subcomplex subunit 9 - Bos taurus (Bovine) - Mitochondrion inner membrane / Peripheral membrane protein / Matrix side; NDUFA2 (Q02370) - NADH dehydrogenase [ubiquinone] 1 alpha subcomplex subunit 2 - Bos taurus (Bovine) - Mitochondrion inner membrane / Peripheral membrane protein / Matrix side; NDUFA3 (Q02371) - NADH dehydrogenase [ubiquinone] 1 alpha subcomplex subunit 3 - Bos taurus (Bovine) - 1 TMS - Mitochondrion inner membrane / Single-pass membrane protein; NDUFB8 (Q02372) - NADH dehydrogenase [ubiquinone] 1 beta subcomplex subunit 8, mitochondrial - Bos taurus (Bovine) - 1 TMS - Mitochondrion inner membrane / Single-pass membrane protein / Matrix side; NDUFB2 (Q02374) - NADH dehydrogenase [ubiquinone] 1 beta subcomplex subunit 2, mitochondrial - Bos taurus (Bovine) - 1 TMS - Mitochondrion inner membrane / Peripheral membrane protein / Matrix side; NDUFS4 (Q02375) - NADH dehydrogenase [ubiquinone] iron-sulfur protein 4, mitochondrial - Bos taurus (Bovine) - Mitochondrion inner membrane / Peripheral membrane protein / Matrix side; NDUFC1 (Q02376) - NADH dehydrogenase [ubiquinone] 1 subunit C1, mitochondrial - Bos taurus (Bovine) - 1 TMS - Mitochondrion inner membrane / Single-pass membrane protein / Matrix side; NDUFA1 (Q02377) - NADH dehydrogenase [ubiquinone] 1 alpha subcomplex subunit 1 - Bos taurus (Bovine) - 1 TMS - Mitochondrion inner membrane / Single-pass membrane protein / Matrix side; NDUFB1 (Q02378) - NADH dehydrogenase [ubiquinone] 1 beta subcomplex subunit 1 - Bos taurus (Bovine) - Mitochondrion inner membrane / Single-pass membrane protein / Matrix side; NDUFS5 (Q02379) - NADH dehydrogenase [ubiquinone] iron-sulfur protein 5 - Bos taurus (Bovine) - Mitochondrion inner membrane / Peripheral membrane protein / Matrix side; NDUFB5 (Q02380) - NADH dehydrogenase [ubiquinone] 1 beta subcomplex subunit 5, mitochondrial - Bos taurus (Bovine) - 1 TMS - Mitochondrion inner membrane / Single-pass membrane protein / Matrix side; NDUFC2 (Q02827) - NADH dehydrogenase [ubiquinone] 1 subunit C2 - Bos taurus (Bovine) - 1 TMS - Mitochondrion inner membrane / Single-pass membrane protein / Matrix side; NDUFA7 (Q05752) - NADH dehydrogenase [ubiquinone] 1 alpha subcomplex subunit 7 - Bos taurus (Bovine) - Mitochondrion inner membrane / Peripheral membrane protein / Matrix side; NDUFB11 (Q8HXG5) - NADH dehydrogenase [ubiquinone] 1 beta subcomplex subunit 11, mitochondrial - Bos taurus (Bovine) - 1 TMS - Mitochondrion inner membrane / Single-pass membrane protein; NDUFA11 (Q8HXG6) - NADH dehydrogenase [ubiquinone] 1 alpha subcomplex subunit 11 - Bos taurus (Bovine) - 3 TMS - Mitochondrion inner membrane / Multi-pass membrane protein / Matrix side; NDUFA13 (Q95KV7) - NADH dehydrogenase [ubiquinone] 1 alpha subcomplex subunit 13 - Bos taurus (Bovine) - 1 TMS - Mitochondrion inner membrane / Single-pass membrane protein / Matrix side; Ndufb10 (Q9DCS9) - NADH dehydrogenase [ubiquinone] 1 beta subcomplex subunit 10 - Mus musculus (Mouse) - Mitochondrion inner membrane / Peripheral membrane protein / Matrix side
  Structures: 5lc5, 5ldw, 5ldx, 5LC5, 5LDW, 5LDX, 5O31, 5LNK, 6G2J, 6G72
  PMIDs: 1577158, 1901022, 2500970, 2598272, 6861757, 1899621, 1907966, 2498081, 2034666, 1900194, 2514801, 7120390, 3141400, 17060615, 1518044, 1907568, 12381726, 11522775, 9827566, 8603710, 1830204, 16141072, 15489334, 1832859, 12658628, 7958365, 1902801, 1778979, 1426273
  Pfam: PF01058, PF00037, PF01257, PF00329, PF00346, PF01512, PF10589, PF10531, PF09326, PF00111, PF00384, PF10588, PF00146, PF06444, PF00361, PF00507, PF00420, PF01059, PF06455, PF00662, PF00499, PF00550, PF05047, PF08122, PF04716, PF10276, PF05347, PF10183, PF06212, PF05071, PF05676, PF04800, PF10249, PF02466, PF08040, PF10526, PF07347, PF06374, PF09781, PF09782, PF01712

3.D.1.6.2  The fungal H+ translocating NADH dehydrogenase (NDH) complex (38 subunits; 35 included here) (Cardol et al., 2004). The high resolution (3.6 - 3.9 Å) structure of the mitochondrial Yarrowia lipolytica enzyme, showing all central subunits that execute the bioenergetic functions, has been solved (see discussion for TC# 3.A.1 and Zickermann et al. 2015). The subunit inventory of mitochondrial complex I from the obligate aerobic yeast Yarrowia lipolytica involved a total of 37 subunits (Abdrakhmanova et al. 2004).
  Example: NDH of Neurospora crassa (35 subunits): 19.3 (NuoB) (O47950) 21.3c (NuoI) (Q12644) 24 (NuoE) (P40915) 31 (NuoC) (P23710) 49 (NuoD) (P22142) 51 (NuoF) (P24917) 78 (NuoG) (P24918) ND1 (42) (NuoH) (P08774) ND2 (66) (NuoN) (Q35140) ND3 (NuoA) (Q35141) ND4 (NuoM) (P15582) ND4L (10) (NuoK) (P05509) ND5 (80) (NuoL) (P05510) ND6 (NuoJ) (P15959) 9.8 (Q6MFL8) 9.6 (P11943) 10.5 (Q07842) 10.63 (XP_331394) 29.9 (P24919) 18.43(Q7RWU3) 14.8 (P42114) 11.73 (XP_324110) 11.53 (Q9P6T9) 13.53 (P7S1I2) 13.43 (Q8X0V6) 89.73 (Q7RZ09) 21 (P25711) 20.8 (P21976) 183 (Q875B9) 12.3 (Q03015) 40 (P25284) 21.3B (P25710) 73 (XP_322246) 20.13 (XP_332152) 20.9 (Q02854) [Fungi]
  Substrates: hydron
  Proteins: G17A4.170 (O47950) - NADH-ubiquinone oxidoreductase 19.3 kDa subunit, mitochondrial - Neurospora crassa (strain ATCC 24698 / 74-OR23-1A / CBS 708.71 / DSM 1257 / FGSC 987) - 2 TMS - Mitochondrion; ndh-4L (P05509) - NADH-ubiquinone oxidoreductase chain 4L - Neurospora crassa (strain ATCC 24698 / 74-OR23-1A / CBS 708.71 / DSM 1257 / FGSC 987) - 2 TMS - Mitochondrion membrane / Multi-pass membrane protein; ndh-5 (P05510) - NADH-ubiquinone oxidoreductase chain 5 - Neurospora crassa (strain ATCC 24698 / 74-OR23-1A / CBS 708.71 / DSM 1257 / FGSC 987) - 19 TMS - Mitochondrion inner membrane / Multi-pass membrane protein; ndh-1 (P08774) - NADH-ubiquinone oxidoreductase chain 1 - Neurospora crassa (strain ATCC 24698 / 74-OR23-1A / CBS 708.71 / DSM 1257 / FGSC 987) - 10 TMS - Mitochondrion inner membrane / Multi-pass membrane protein; nuo-12 (P11943) - Acyl carrier protein, mitochondrial - Neurospora crassa (strain ATCC 24698 / 74-OR23-1A / CBS 708.71 / DSM 1257 / FGSC 987) - Mitochondrion; ND4 (P15582) - NADH-ubiquinone oxidoreductase chain 4 - Podospora anserina (strain S / ATCC MYA-4624 / DSM 980 / FGSC 10383) (Pleurage anserina) - 14 TMS - Mitochondrion membrane / Multi-pass membrane protein; ND6 (P15959) - NADH-ubiquinone oxidoreductase chain 6 - Podospora anserina (strain S / ATCC MYA-4624 / DSM 980 / FGSC 10383) (Pleurage anserina) - 5 TMS - Mitochondrion membrane / Multi-pass membrane protein; B1O14.280 (P21976) - NADH-ubiquinone oxidoreductase 20.8 kDa subunit - Neurospora crassa (strain ATCC 24698 / 74-OR23-1A / CBS 708.71 / DSM 1257 / FGSC 987) - Mitochondrion inner membrane; nuo-49 (P22142) - NADH-ubiquinone oxidoreductase 49 kDa subunit, mitochondrial - Neurospora crassa (strain ATCC 24698 / 74-OR23-1A / CBS 708.71 / DSM 1257 / FGSC 987) - Mitochondrion inner membrane / Peripheral membrane protein / Matrix side; nuo-31 (P23710) - NADH-ubiquinone oxidoreductase 30.4 kDa subunit, mitochondrial - Neurospora crassa (strain ATCC 24698 / 74-OR23-1A / CBS 708.71 / DSM 1257 / FGSC 987) - 1 TMS - Mitochondrion inner membrane; nuo-51 (P24917) - NADH-ubiquinone oxidoreductase 51 kDa subunit, mitochondrial - Neurospora crassa (strain ATCC 24698 / 74-OR23-1A / CBS 708.71 / DSM 1257 / FGSC 987) - Mitochondrion inner membrane / Peripheral membrane protein / Matrix side; nuo78 (P24918) - NADH-ubiquinone oxidoreductase 78 kDa subunit, mitochondrial - Neurospora crassa (strain ATCC 24698 / 74-OR23-1A / CBS 708.71 / DSM 1257 / FGSC 987) - Mitochondrion inner membrane; nuo-32 (P24919) - NADH-ubiquinone oxidoreductase 29.9 kDa subunit, mitochondrial - Neurospora crassa (strain ATCC 24698 / 74-OR23-1A / CBS 708.71 / DSM 1257 / FGSC 987) - Mitochondrion inner membrane / Peripheral membrane protein / Matrix side; nuo40 (P25284) - NADH-ubiquinone oxidoreductase 40 kDa subunit, mitochondrial - Neurospora crassa (strain ATCC 24698 / 74-OR23-1A / CBS 708.71 / DSM 1257 / FGSC 987) - Mitochondrion matrix; B13D24.010 (P25710) - NADH-ubiquinone oxidoreductase 21.3 kDa subunit - Neurospora crassa (strain ATCC 24698 / 74-OR23-1A / CBS 708.71 / DSM 1257 / FGSC 987) - 3 TMS - Mitochondrion inner membrane / Multi-pass membrane protein; nuo-21 (P25711) - NADH-ubiquinone oxidoreductase 21 kDa subunit, mitochondrial - Neurospora crassa (strain ATCC 24698 / 74-OR23-1A / CBS 708.71 / DSM 1257 / FGSC 987) - Mitochondrion inner membrane; nuo-24 (P40915) - NADH-ubiquinone oxidoreductase 24 kDa subunit, mitochondrial - Neurospora crassa (strain ATCC 24698 / 74-OR23-1A / CBS 708.71 / DSM 1257 / FGSC 987) - Mitochondrion inner membrane; nuo14.8 (P42114) - NADH-ubiquinone oxidoreductase 14.8 kDa subunit - Neurospora crassa (strain ATCC 24698 / 74-OR23-1A / CBS 708.71 / DSM 1257 / FGSC 987) - Mitochondrion inner membrane / Peripheral membrane protein / Matrix side; nuo20.9 (Q02854) - NADH-ubiquinone oxidoreductase 20.9 kDa subunit - Neurospora crassa (strain ATCC 24698 / 74-OR23-1A / CBS 708.71 / DSM 1257 / FGSC 987) - 3 TMS - Mitochondrion inner membrane / Single-pass membrane protein; nuo-12.3 (Q03015) - NADH-ubiquinone oxidoreductase 12 kDa subunit, mitochondrial - Neurospora crassa (strain ATCC 24698 / 74-OR23-1A / CBS 708.71 / DSM 1257 / FGSC 987) - Mitochondrion inner membrane / Peripheral membrane protein / Matrix side; nuo-10.5 (Q07842) - NADH-ubiquinone oxidoreductase 10.5 kDa subunit - Neurospora crassa (strain ATCC 24698 / 74-OR23-1A / CBS 708.71 / DSM 1257 / FGSC 987) - Mitochondrion inner membrane / Peripheral membrane protein / Matrix side; nuo21.3c (Q12644) - NADH-ubiquinone oxidoreductase 23 kDa subunit, mitochondrial - Neurospora crassa (strain ATCC 24698 / 74-OR23-1A / CBS 708.71 / DSM 1257 / FGSC 987) - Mitochondrion; ndh-2 (Q35140) - NADH-ubiquinone oxidoreductase chain 2 - Neurospora crassa (strain ATCC 24698 / 74-OR23-1A / CBS 708.71 / DSM 1257 / FGSC 987) - 13 TMS - Mitochondrion inner membrane / Multi-pass membrane protein; ndh-3 (Q35141) - NADH-ubiquinone oxidoreductase chain 3 - Neurospora crassa (strain ATCC 24698 / 74-OR23-1A / CBS 708.71 / DSM 1257 / FGSC 987) - 1 TMS - Mitochondrion membrane; Q6MFL8 - 9.8 - Neurospora crassa - 1 TMS - Mitochondrion membrane / Multi-pass membrane protein; nuo18.4 (Q7RWU3) - 18.43 - Neurospora crassa - Mitochondrion inner membrane / Peripheral membrane protein / Matrix side; NCU11348 (Q7RZ09) - 89.73 - Neurospora crassa - Mitochondrion inner membrane / Peripheral membrane protein / Matrix side; nuo14 (Q7S1I2) - 13.53 - Neurospora crassa - 1 TMS - Mitochondrion inner membrane / Peripheral membrane protein / Matrix side; Q875B9 - 183 - Podospora anserina - 1 TMS; Q8X0V6 - 13.43 - Neurospora crassa - Mitochondrion inner membrane / Peripheral membrane protein / Matrix side; Q9P6T9 - 11.53 - Neurospora crassa
  PMIDs: 10216160, 12655011, 12712197, 8695631, 7947902, 2145832, 2147127, 1832016, 3003362, 15670715, 3011426, 2975708, 2357736, 3035337, 1832379, 8595652, 3360014, 8448210, 1830489, 8166654, 1830490, 2142943, 8098209, 1825202, 1825789, 1445273
  Pfam: PF01058, PF00037, PF01257, PF00329, PF00346, PF01512, PF10589, PF10531, PF09326, PF00111, PF00384, PF10588, PF00146, PF00361, PF00420, PF06455, PF00662, PF00499, PF00550, PF05047, PF04716, PF10276, PF05347, PF06212, PF05071, PF05676, PF04800, PF02466